Caption: Tocopherol biosynthetic pathway.
Paper: Isolation and Characterization of Homogentisate Phytyltransferase Genes from Synechocystis sp. PCC 6803 and Arabidopsis. Beth Savidge, et al. Plant Physiol. 2002 May;129(1):321-332. PMC155895, F2
Pathway figure: Tocopherol biosynthetic pathway
